alcohol O-cinnamoyltransferase
EC 2.3.1.152
Class: Transferases > Acyltransferases > Transferring groups other than aminoacyl groups
Systematic name: 1-O-trans-cinnamoyl-beta-D-glucopyranose:alcohol O-cinnamoyltransferase

Reaction:
1-O-trans-cinnamoyl-beta-D-glucopyranose + ROH = alkyl cinnamate + glucose

Reactions in KEGG:
trans-Cinnamoyl beta-D-glucoside + Methanol <=> Methyl cinnamate + D-Glucose (R04409)
trans-Cinnamoyl beta-D-glucoside + Ethanol <=> Ethyl cinnamate + D-Glucose (R04410)
trans-Cinnamoyl beta-D-glucoside + Alcohol <=> Alkyl cinnamate + D-Glucose (R04411)
trans-Cinnamoyl beta-D-glucoside + Propane-1-ol <=> Propyl cinnamate + D-Glucose (R05061)

Substrates:
1-O-trans-cinnamoyl-beta-D-glucopyranose; ROH

Products:
alkyl cinnamate; glucose

Comment:
Acceptor alcohols (ROH) include methanol, ethanol and propanol. No cofactors are required as 1-O-trans-cinnamoyl-beta-D-glucopyranose itself is an "energy-rich" (activated) acyl-donor, comparable to CoA-thioesters. 1-O-trans-Cinnamoyl-beta-D-gentobiose can also act as the acyl donor, but with much less affinity.

History:
EC 2.3.1.152 created 1999

References:
Mock H-P and Strack D. Energetics of uridine 5'-diphosphoglucose-hydroxy-cinnamic acid acyl-glucotransferase reaction. Phytochemistry 32:575-579 (1993)
Latza S et al. Carbohydrate esters of cinnamic acid from fruits of Physalis peruviana, Psidium guajava and Vaccinium vitis IDAEA. Phytochemistry 43:481-485 (1996)
